EC 3.1.3.2: acid phosphatase (BRENDA) (part 7 of 16)

Protein in Labeo rohita: studied in [Siddiqua 2008]
Substrates and products in Labeo rohita: 4-nitrophenyl phosphate + H2O -> 4-nitrophenol + phosphate (relative hydrolytic rate: 100%) [Siddiqua 2008]; adenosine monophosphate + H2O -> adenosine + phosphate (relative hydrolytic rate: 50%) [Siddiqua 2008]; adenosine triphosphate + H2O -> ATP + phosphate (relative hydrolytic rate: 25%) [Siddiqua 2008]; alpha-glycerophosphate + H2O -> glycerol + phosphate (relative hydrolytic rate: 13%) [Siddiqua 2008]; alpha-glycerophosphate + H2O -> glycerol + phosphate (relative hydrolytic rate: 15%) [Siddiqua 2008]; alpha-glycerophosphate + H2O -> glycerol + phosphate (relative hydrolytic rate: 19%) [Siddiqua 2008]; alpha-naphthyl phosphate + H2O -> 1-naphthol + phosphate (relative hydrolytic rate: 3%) [Siddiqua 2008]; alpha-naphthyl phosphate + H2O -> 1-naphthol + phosphate (relative hydrolytic rate: 8%) [Siddiqua 2008]; alpha-naphthyl phosphate + H2O -> 1-naphthol + phosphate (relative hydrolytic rate: 88%) [Siddiqua 2008]; beta-glycerophosphate + H2O -> glycerol + phosphate (relative hydrolytic rate: 2%) [Siddiqua 2008]; beta-glycerophosphate + H2O -> glycerol + phosphate (relative hydrolytic rate: 70%) [Siddiqua 2008]; beta-glycerophosphate + H2O -> glycerol + phosphate (relative hydrolytic rate: 8%) [Siddiqua 2008]; beta-naphthyl phosphate + H2O -> 2-naphthol + phosphate (relative hydrolytic rate: 116%) [Siddiqua 2008]; beta-naphthyl phosphate + H2O -> 2-naphthol + phosphate (relative hydrolytic rate: 70%) [Siddiqua 2008]; beta-naphthyl phosphate + H2O -> 2-naphthol + phosphate (relative hydrolytic rate: 81%) [Siddiqua 2008]; cytidine monophosphate + H2O -> cytidine + phosphate (relative hydrolytic rate: 47%) [Siddiqua 2008]; D-glucose-1-phosphate + H2O -> D-glucose + phosphate (relative hydrolytic rate: 13%) [Siddiqua 2008]; D-glucose-6-phosphate + H2O -> D-glucose + phosphate (relative hydrolytic rate: 14%) [Siddiqua 2008]; flavin mononucleotide + H2O -> riboflavin + phosphate (relative hydrolytic rate: 45%) [Siddiqua 2008]; flavin mononucleotide + H2O -> riboflavin + phosphate (relative hydrolytic rate: 91%) [Siddiqua 2008]; flavin mononucleotide + H2O -> riboflavin + phosphate (relative hydrolytic rate: 98%) [Siddiqua 2008]; guanosine monophosphate + H2O -> guanosine + phosphate (relative hydrolytic rate: 32%) [Siddiqua 2008]; phenyl phosphate + H2O -> phenol + phosphate (relative hydrolytic rate: 79%) [Siddiqua 2008]; phenyl phosphate + H2O -> phenol + phosphate (relative hydrolytic rate: 87%) [Siddiqua 2008]; phenyl phosphate + H2O -> phenol + phosphate (relative hydrolytic rate: 89%) [Siddiqua 2008]
Substrates and products in Labeo rohita: phosphotyrosine + H2O -> tyrosine + phosphate (relative hydrolytic rate: 24%) [Siddiqua 2008]; phosphotyrosine + H2O -> tyrosine + phosphate (relative hydrolytic rate: 35%) [Siddiqua 2008]; phosphotyrosine + H2O -> tyrosine + phosphate (relative hydrolytic rate: 73%) [Siddiqua 2008]; uridine monophosphate + H2O -> uridine + phosphate (relative hydrolytic rate: 41%) [Siddiqua 2008]
Activators (+) in Labeo rohita: 6-ethylmercaptopurine (1 mM, activity: 281%, isoenzyme 2) [Siddiqua 2008]; 6-ethylmercaptopurine (activity: 108%) [Siddiqua 2008]; adenine (1 mM, activity: 194%, isoenzyme 2) [Siddiqua 2008]; adenosine (1 mM, activity: 134%, isoenzyme 2) [Siddiqua 2008]; ADP (1 mM, activity: 118%, isoenzyme 2) [Siddiqua 2008]; AMP (1 mM, activity: 104%, isoenzyme 1) [Siddiqua 2008]; AMP (1 mM, activity: 162%, isoenzyme 2) [Siddiqua 2008]; cAMP (1 mM, activity: 106%, isoenzyme 1) [Siddiqua 2008]; cAMP (1 mM, activity: 126%, isoenzyme 2) [Siddiqua 2008]; cGMP (1 mM, activity: 106%, isoenzyme 1) [Siddiqua 2008]; cGMP (1 mM, activity: 250%, isoenzyme 2) [Siddiqua 2008]; GMP (1 mM, activity: 104%, isoenzyme 1) [Siddiqua 2008]; GMP (1 mM, activity: 168%, isoenzyme 2) [Siddiqua 2008]; guanine (1 mM, activity: 107%, isoenzyme 2) [Siddiqua 2008]; guanosine (1 mM, activity: 299%, isoenzyme 2) [Siddiqua 2008]
Inhibitors (-) in Labeo rohita: inorganic phosphate [Siddiqua 2008]; molybdate [Siddiqua 2008]; pyridoxal 5'-phosphate [Siddiqua 2008]; pyridoxamine 5'-phosphate [Siddiqua 2008]; Tartrate [Siddiqua 2008]; vanadate [Siddiqua 2008]
Ki in Labeo rohita: 0.0007 mM for vanadate [Siddiqua 2008]; 0.0009 mM for molybdate [Siddiqua 2008]; 0.013 mM for pyridoxamine 5'-phosphate (pH 5.5, 37°C, isoenzyme 2) [Siddiqua 2008]; 0.017 mM for pyridoxamine 5'-phosphate (pH 5.5, 37°C, isoenzyme 1) [Siddiqua 2008]; 0.02 mM for pyridoxal 5'-phosphate (pH 5.5, 37°C, isoenzyme 2) [Siddiqua 2008]; 0.024 mM for Tartrate [Siddiqua 2008]; 0.025 mM for vanadate (pH 5.5, 37°C, isoenzyme 2) [Siddiqua 2008]; 0.08 mM for molybdate (pH 5.5, 37°C, isoenzyme 2) [Siddiqua 2008]; 0.138 mM for vanadate (pH 5.5, 37°C, isoenzyme 1) [Siddiqua 2008]; 0.2 mM for molybdate (pH 5.5, 37°C, isoenzyme 1) [Siddiqua 2008]; 0.208 mM for pyridoxal 5'-phosphate (pH 5.5, 37°C, isoenzyme 1) [Siddiqua 2008]; 1.4 mM for inorganic phosphate (pH 5.5, 37°C, isoenzyme 2) [Siddiqua 2008]; 1.5 mM for inorganic phosphate [Siddiqua 2008]; 2.7 mM for inorganic phosphate (pH 5.5, 37°C, isoenzyme 1) [Siddiqua 2008]
KM in Labeo rohita: 0.11 mM for 4-nitrophenyl phosphate (pH 5.5, 37°C, isoenzyme 1, Vmax (mmol/min/mg): 0.0093) [Siddiqua 2008]; 0.16 mM for Phenyl phosphate (pH 5.5, 37°C, isoenzyme 1, Vmax (mmol/min/mg): 0.0076) [Siddiqua 2008]; 0.18 mM for phosphotyrosine (pH 5.5, 37°C, isoenzyme 1, Vmax (mmol/min/mg): 0.0058) [Siddiqua 2008]; 0.2 mM for flavin mononucleotide (pH 5.5, 37°C, isoenzyme 1, Vmax (mmol/min/mg): 0.0082) [Siddiqua 2008]; 0.23 mM for 4-nitrophenyl phosphate (pH 5.5, 37°C, isoenzyme 2, Vmax (mmol/min/mg): 0.038) [Siddiqua 2008]; 0.31 mM for Phenyl phosphate (pH 5.5, 37°C, isoenzyme 2, Vmax (mmol/min/mg): 0.032) [Siddiqua 2008]; 0.41 mM for flavin mononucleotide (pH 5.5, 37°C, isoenzyme 2, Vmax (mmol/min/mg): 0.0375) [Siddiqua 2008]; 1.1 mM for phosphotyrosine (pH 5.5, 37°C, isoenzyme 2, Vmax (mmol/min/mg): 0.0154) [Siddiqua 2008]
Specific activity in Labeo rohita: 0.5 µmol/min/mg [Siddiqua 2008]; 6.58 µmol/min/mg (isoenzyme 1) [Siddiqua 2008]; 35.6 µmol/min/mg (isoenzyme 2) [Siddiqua 2008]
Source tissue in Labeo rohita: liver [Siddiqua 2008]
Subunits in Labeo rohita: monomer (1 * 18000, isoenzyme 1, SDS-PAGE) [Siddiqua 2008]; monomer (1 * 18000, isoenzyme 2, SDS-PAGE) [Siddiqua 2008]
Molecular weight in Labeo rohita: 18000 Da (isoenzyme 1, gel filtration) [Siddiqua 2008]; 18000 Da (isoenzyme 2, gel filtration) [Siddiqua 2008]; 100000 Da (gel filtration) [Siddiqua 2008]
pH optimum in Labeo rohita: 5.5 (assay at) [Siddiqua 2008]
Temperature optimum in Labeo rohita: 37 °C (assay at) [Siddiqua 2008]
Purification in Labeo rohita: using gel filtration and affinity chromatography. Purification factor: 12.5 [Siddiqua 2008]; using gel filtration and affinity chromatography. Purification factor: 165 [Siddiqua 2008]; using gel filtration and affinity chromatography. Purification factor: 900 [Siddiqua 2008]
Names used in Labeo rohita: acid phosphatase [Siddiqua 2008]; high molecular weight acid phosphatase [Siddiqua 2008]; HM-ACP [Siddiqua 2008]; IF1 (isoform 1) [Siddiqua 2008]; IF2 (isoform 2) [Siddiqua 2008]; LM-ACP [Siddiqua 2008]; low molecular weight acid phosphatase [Siddiqua 2008]

Protein in Lupinus luteus: studied in [Hollander 1971, Olczak 1997, Olczak 2007]; acPase1 (Q8L5E1), acpase2 (Q8L6L1) (acPase1 (Q8L5E1): AcPase1; acpase2 (Q8L6L1): AcPase2) [Olczak 2003]
Substrates and products in Lupinus luteus: glucose 1-phosphate + H2O -> glucose + phosphate [Hollander 1971, Olczak 1997]; p-nitrophenyl phosphate + H2O -> p-nitrophenol + phosphate [Hollander 1971, Olczak 1997, Olczak 2007]; phenyl phosphate + H2O -> phenol + phosphate [Hollander 1971, Olczak 1997]; 1-glycerate phosphate + H2O -> glycerate + phosphate [Olczak 1997]; 1-naphthyl phosphate + H2O -> 1-naphthol + phosphate [Olczak 1997]; 1-phosphoglycerate + H2O -> glycerate + phosphate [Olczak 1997]; 2'-AMP + H2O -> adenosine + phosphate [Olczak 1997]; 2-phosphoglycerate + H2O -> glycerate + phosphate [Olczak 1997]; 3'-AMP + H2O -> adenosine + phosphate [Olczak 1997]; 3'-UMP + H2O -> uridine + phosphate [Olczak 1997]; D-fructose 1,6-diphosphate + H2O -> ? [Olczak 1997]; D-fructose 6-phosphate + H2O -> D-fructose + phosphate [Olczak 1997]; D-ribose 5-phosphate + H2O -> D-ribose + phosphate [Olczak 1997]; Fructose 1-phosphate + H2O -> Fructose + phosphate [Olczak 1997]; Glucose 6-phosphate + H2O -> Glucose + phosphate [Olczak 1997]; NADPH + H2O -> NADH + phosphate [Olczak 1997]; o-carboxyphenyl phosphoric acid + H2O -> o-carboxyphenol + phosphate [Olczak 1997]; O-phospho-L-threonine + H2O -> L-threonine + phosphate [Olczak 1997]; O-phospho-L-Tyr + H2O -> Tyr + phosphate [Olczak 1997]; O-phosphoserine + H2O -> Ser + phosphate [Olczak 1997]; phosphoenolpyruvate + H2O -> pyruvate + phosphate [Olczak 1997]; ATP + H2O -> ADP + phosphate (low affinity to ATP) [Olczak 2007]; phosphoenolpyruvate + H2O -> pyruvate + phosphate (prefers phosphoenolpyruvate as a substrate) [Olczak 2007]
Inhibitors (-) in Lupinus luteus: F- [Hollander 1971, Olczak 1997]; molybdate [Hollander 1971, Olczak 1997]; phosphate [Hollander 1971, Olczak 1997]; Zn2+ (2.0 mM, 90% loss of activity) [Olczak 1997]
KM in Lupinus luteus: 0.17 mM for 1-naphthyl phosphate [Olczak 1997]; 0.2 mM for NADPH [Olczak 1997]; 0.23 mM for fructose 1,6-diphosphate [Olczak 1997]; 0.25 mM for o-carboxyphenyl phosphate [Olczak 1997]; 0.27 mM for Phenyl phosphate [Olczak 1997]; 0.28 mM for p-nitrophenyl phosphate [Olczak 1997]; 0.64 mM for 3'-UMP [Olczak 1997]; 0.69 mM for 2-phosphoglycerate [Olczak 1997]; 0.76 mM for 3'-AMP [Olczak 1997]; 0.84 mM for 1-phosphoglycerate [Olczak 1997]; 0.86 mM for phosphoenolpyruvate [Olczak 1997]; 0.87 mM for O-phospho-L-serine [Olczak 1997]; 0.9 mM for glucose 6-phosphate [Olczak 1997]; 1.1 mM for fructose 6-phosphate [Olczak 1997]; 1.18 mM for O-phospho-L-threonine [Olczak 1997]; 1.31 mM for ribose 5-phosphate [Olczak 1997]; 1.43 mM for O-phospho-L-tyrosine [Olczak 1997]; 4.08 mM for 2'-AMP [Olczak 1997]; 24.4 mM for glucose 1-phosphate [Olczak 1997]
Specific activity in Lupinus luteus: 895 µmol/min/mg [Olczak 1997]
Source tissue in Lupinus luteus: seedling [Hollander 1971]; seed [Olczak 1997]; leaf (AcPase1 mainly found in) [Olczak 2003]; root (AcPase2 mainly found in) [Olczak 2003]; seed (ACPase1 mRNA is stored in dormant seeds in polyadenylated form) [Olczak 2003]; leaf [Olczak 2007]
Post-translational modification in Lupinus luteus: glycoprotein (contains 7.3% carbohydrate forming at least 4 oligosaccharide chains. One molecule of enzyme is glycosylated with 20-22 mannose, 13-14 N-acetylglucosamine, 3-5 fucose and 4 xylose residues) [Olczak 1997]; glycoprotein (AcPase1 has three potential N-glycosylation sites) [Olczak 2003]; glycoprotein [Olczak 2007]
Variants in Lupinus luteus: N105S (inactive) [Olczak 2007]; N105S/N367S (inactive) [Olczak 2007]; N105S/N367S/N424S (inactive) [Olczak 2007]; N105S/N424S (inactive) [Olczak 2007]; N367S (inactive) [Olczak 2007]; N367S/N424S (inactive) [Olczak 2007]; N424S (inactive) [Olczak 2007]; T107I (reduced activity) [Olczak 2007]; T107N (reduced activity) [Olczak 2007]; T107S (activity comparable to the wild type enzyme) [Olczak 2007]; T369A (activity comparable to the wild type enzyme) [Olczak 2007]; T369P (activity comparable to the wild type enzyme) [Olczak 2007]; T369S (activity comparable to the wild type enzyme) [Olczak 2007]; T426I (reduced activity) [Olczak 2007]; T426N (reduced activity) [Olczak 2007]; T426S (activity comparable to the wild type enzyme) [Olczak 2007]
Subunits in Lupinus luteus: dimer (1 * 44000 + 1 * 50000, SDS-PAGE) [Olczak 1997]; x * 55000, AcPase1, calculation from nucleotide sequence [Olczak 2003]
Molecular weight in Lupinus luteus: 44000 Da (1 * 44000 + 1 * 50000, SDS-PAGE) [Olczak 1997]; 50000 Da (1 * 44000 + 1 * 50000, SDS-PAGE) [Olczak 1997]; 93500 Da (gel filtration) [Olczak 1997]; 55000 Da (x * 55000, AcPase1, calculation from nucleotide sequence) [Olczak 2003]
pH optimum in Lupinus luteus: 5.4 [Olczak 1997]
pI in Lupinus luteus: 5.7 (AcPase2, calculation from the sequence of the mature phosphatase) [Olczak 2003]; 6.7 (AcPase1, calculation from the sequence of the mature phosphatase) [Olczak 2003]
Cloning in Lupinus luteus: expressed in Sf9 TriEx insect cells [Olczak 2007]
Names used in Lupinus luteus: AcPase1 [Olczak 2003]; AcPase2 [Olczak 2003]; purple acid phosphatase [Olczak 2003, Olczak 2007]; PAP [Olczak 2007]

Protein in Escherichia coli: K 12 [Touati 1987, Hafkenscheid 1968]; studied in [Dassa 1982, Hollander 1971]; aphA (P0AE22) (gene aphA) [Passariello 2006]; aphA (P0AE22) (gene aphA, strain MG1655) [Calderone 2006]; bifunctional enzyme with acid phosphatase and phytase activities [Hong 2008]
Reaction and mechanism in Escherichia coli: a phosphate monoester + H2O = an alcohol + phosphate (modelling of substrate binding in the active site) [Passariello 2006]; a phosphate monoester + H2O = an alcohol + phosphate (detailed structure-based catalytic mechanism) [Calderone 2006]
Natural substrates and products in Escherichia coli: synthesis starts as soon as cultures enter the stationary phase, strong negative control by cAMP, starvation for inorganic phosphate results in a premature full induction [Dassa 1982]
Substrates and products in Escherichia coli: p-nitrophenyl phosphate + H2O -> p-nitrophenol + phosphate [Touati 1987, Hollander 1971, Hafkenscheid 1968]; ATP + H2O -> ADP + phosphate (low activity) [Dassa 1982]; GTP + H2O -> GDP + phosphate [Dassa 1982]; glucose 1-phosphate + H2O -> glucose + phosphate [Hollander 1971, Hafkenscheid 1968]; 1-glycerate phosphate + H2O -> glycerate + phosphate [Hafkenscheid 1968]; 2,3-diphosphoglycerate + H2O -> ? [Hafkenscheid 1968]; acetylphosphate + H2O -> acetate + phosphate [Hafkenscheid 1968]; ADP + H2O -> AMP + phosphate [Hafkenscheid 1968, Passariello 2006]; ATP + H2O -> ADP + phosphate [Hafkenscheid 1968, Passariello 2006]; D-fructose 1,6-diphosphate + H2O -> ? [Hafkenscheid 1968]; Glucose 6-phosphate + H2O -> Glucose + phosphate [Hafkenscheid 1968]; phosphoenolpyruvate + H2O -> pyruvate + phosphate [Hafkenscheid 1968]; 3'-AMP + H2O -> adenosine + phosphate [Passariello 2006]; 3'-CMP + H2O -> cytidine + phosphate [Passariello 2006]; 3'-dAMP + H2O -> 3'-deoxyadenosine + phosphate [Passariello 2006]; 3'-dCMP + H2O -> deoxycytidine + phosphate (best substrate) [Passariello 2006]; 3'-dGMP + H2O -> deoxyguanosine + phosphate [Passariello 2006]; 3'-dUMP + H2O -> deoxyuridine + phosphate [Passariello 2006]; 3'-GMP + H2O -> guanosine + phosphate [Passariello 2006]; 3'-UMP + H2O -> uridine + phosphate [Passariello 2006]; 3-phosphoglycerate + H2O -> glycerate + phosphate (low activity) [Passariello 2006]; 4-nitrophenyl phosphate + H2O -> 4-nitrophenol + phosphate [Passariello 2006]; 5'-AMP + H2O -> adenosine + phosphate [Passariello 2006]; 5'-CMP + H2O -> cytidine + phosphate [Passariello 2006]; 5'-dAMP + H2O -> deoxyadenosine + phosphate [Passariello 2006]; 5'-dCMP + H2O -> deoxycytidine + phosphate [Passariello 2006]; 5'-dGMP + H2O -> deoxyguanosine + phosphate [Passariello 2006]; 5'-dUMP + H2O -> deoxyuridine + phosphate [Passariello 2006]; 5'-GMP + H2O -> guanosine + phosphate [Passariello 2006]; 5'-UMP + H2O -> uridine + phosphate [Passariello 2006]; D-glucose 6-phosphate + H2O -> D-glucose + phosphate (low activity) [Passariello 2006]; D-ribose 5-phosphate + H2O -> D-ribose + phosphate (low activity) [Passariello 2006]; substrate specificity of AphA, overview [Passariello 2006]; AMP + H2O -> adenosine + phosphate [Calderone 2006]
Metals and ions in Escherichia coli: Br- (slight stimulation) [Dassa 1982]; I- (slight stimulation) [Dassa 1982]; Br- (stimulates at pH 3.6) [Hafkenscheid 1968]; Cl- (stimulates at pH 3.6) [Hafkenscheid 1968]; I- (stimulation at pH 3.6) [Hafkenscheid 1968]; NO3- (stimulates) [Hafkenscheid 1968]
Activators (+) in Escherichia coli: acetate (stimulates) [Dassa 1982]; citrate (stimulates) [Dassa 1982]; pyruvate (stimulates) [Dassa 1982]; succinate (stimulates) [Dassa 1982]; citrate [Hollander 1971]
Inhibitors (-) in Escherichia coli: F- [Dassa 1982, Hollander 1971]; Tartrate [Dassa 1982, Hollander 1971]; ATP (competitive inhibitor of hydrolysis of p-nitrophenyl phosphate) [Hafkenscheid 1968]; 1,10-phenanthroline (IC50 is 0.0020 mM) [Passariello 2006]; dipicolinic acid (IC50 is 0.0025 mM) [Passariello 2006]; EDTA (IC50 is 0.0004 mM) [Passariello 2006]; EGTA (IC50 is 0.0025 mM) [Passariello 2006]
IC50 in Escherichia coli: 0.0004 mM for EDTA (IC50 is 0.0004 mM) [Passariello 2006]; 0.002 mM for 1,10-phenanthroline (IC50 is 0.0020 mM) [Passariello 2006]; 0.0025 mM for EGTA (IC50 is 0.0025 mM) [Passariello 2006]; 0.0025 mM for dipicolinic acid (IC50 is 0.0025 mM) [Passariello 2006]
KM in Escherichia coli: 0.35 mM for GTP [Dassa 1982]; 30 mM for ATP [Dassa 1982]; 1.8 mM for p-nitrophenyl phosphate [Hafkenscheid 1968]; steady-state kinetics [Passariello 2006]; 0.0013 mM for 3'-dCMP (pH 6.0, 37°C, recombinant AphA) [Passariello 2006]
kcat in Escherichia coli: 101 s-1 for 3'-dCMP (pH 6.0, 37°C, recombinant AphA) [Passariello 2006]
Localisation in Escherichia coli: periplasm [Calderone 2006]
Subunits in Escherichia coli: monomer (1 * 45000, SDS-PAGE) [Dassa 1982]
Molecular weight in Escherichia coli: 42000 Da (gel filtration) [Dassa 1982]; 45000 Da (1 * 45000, SDS-PAGE) [Dassa 1982]
pH optimum in Escherichia coli: 2.5 [Touati 1987, Hafkenscheid 1968]; 2.5 (glycine buffer) [Dassa 1982]; 2.8 (naphthylate buffer) [Dassa 1982]; 6 (assay at) [Passariello 2006]
Temperature optimum in Escherichia coli: 37 °C (assay at) [Passariello 2006]
Storage in Escherichia coli: -18°C, 1 year, no significant modification [Dassa 1982]
Crystal structure in Escherichia coli: purified recombinant AphA in complex with adenosine and phosphate, with dCMP, or with osmate, sitting drop method, 0.002 ml protein solution containing 10 mg/ml protein in sodium acetate buffer, pH 7.0, mixed with 0.1 ml of precipitant solution containing 17-22% w/v PEG 6000, and 1 mM MgCl2, 20°C, equilibration against 2 ml of precipitant solution, soaking in ligand solution containing 50 mM sodium acetate, pH 7.0, 35% w/v PEG 6000, and 50 mM ligand for ligand complexing, derivatizing with Au and spermine, X-ray diffraction structure determination and analysis at 1.25-2.14 A resolution [Calderone 2006]
Cloning in Escherichia coli: gene aphA, overexpression in strain DH5alpha [Passariello 2006, Calderone 2006]; expression in Solanum tuberosum under control of sweet potato sporamin promoter [Hong 2008]
Purification in Escherichia coli: recombinant AphA from strain DH5alpha [Passariello 2006, Calderone 2006]
Application in Escherichia coli: agriculture (transgenic expression of phytase in Solanum tuberosum leads to stable expression levels over several cycles of propagation. Field tests show that tuber size, number and yield increase in transgenic potato. Improved phosphorus acquisition when phytate is provided as a sole phosphorus source and enhanced microtuber formation in cultured transgenic potato seedlings when phytate is provided as an additional phosphorus source are observed. The potato-produced phytase supplement is as effective as a commercially available microbial phytase in increasing the availability of phytate-phosphorus to weanling pigs) [Hong 2008]
Names used in Escherichia coli: AphA [Passariello 2006, Calderone 2006]; the enzyme belongs to the class B bacterial phosphatases as part of the DDDD superfamily of phosphohydrolases [Passariello 2006, Calderone 2006]

Protein in Triticum aestivum: studied in [Joyce 1960, Waymack 1991]; 2 isoenzymes: P-I and P-II [Akiyama 1986]; type I enzyme [Kelleher 2004]
Natural substrates and products in Triticum aestivum: the enzyme interacts with organo-mineral complexes which influences the catalytic activity, especially clay with L-lysine and rhamnolipid intercalated surfaces interact stimulatingly with the enzyme [Kelleher 2004]
Substrates and products in Triticum aestivum: 1-glycerate phosphate + H2O -> glycerate + phosphate [Joyce 1960]; 2,3-diphosphoglycerate + H2O -> ? [Joyce 1960]; 2-glycerophosphate + H2O -> glycerol + phosphate [Joyce 1960, Akiyama 1986]; 3-phosphoglycerate + H2O -> glycerate + phosphate [Joyce 1960]; ADP + H2O -> AMP + phosphate [Joyce 1960, Akiyama 1986]; AMP + H2O -> adenosine + phosphate [Joyce 1960]; ATP + H2O -> ADP + phosphate [Joyce 1960, Akiyama 1986]; D-fructose 1,6-diphosphate + H2O -> ? [Joyce 1960]; glucose 2-phosphate + H2O -> glucose + phosphate [Joyce 1960]; glucose 3-phosphate + H2O -> glucose + phosphate [Joyce 1960]; Glucose 6-phosphate + H2O -> Glucose + phosphate [Joyce 1960]; phosphoenolpyruvate + H2O -> pyruvate + phosphate [Joyce 1960]; 1-naphthyl phosphate + H2O -> 1-naphthol + phosphate [Akiyama 1986]; glucose 1-phosphate + H2O -> glucose + phosphate [Akiyama 1986]; GTP + H2O -> GDP + phosphate [Akiyama 1986]; p-nitrophenyl phosphate + H2O -> p-nitrophenol + phosphate [Akiyama 1986]; UTP + 2 H2O -> UMP + 2 phosphate [Akiyama 1986]; 4-nitrophenyl phosphate + H2O -> 4-nitrophenol + phosphate [Kelleher 2004]
Metals and ions in Triticum aestivum: Mg2+ (stimulates) [Joyce 1960]; Mn2+ (stimulates slightly) [Joyce 1960]; Co2+ (slight stimulation) [Waymack 1991]; Mg2+ (slight stimulation) [Waymack 1991]
Inhibitors (-) in Triticum aestivum: Ag+ [Joyce 1960, Waymack 1991]; Cu2+ [Joyce 1960, Waymack 1991]; Pb2+ [Joyce 1960]; phosphate (in presence of Mg2+) [Joyce 1960]; U6+ [Joyce 1960]; Zn2+ [Joyce 1960]; Hg2+ [Waymack 1991]; molybdate [Waymack 1991]; substrate inhibition with some substrates below pH 6 [Waymack 1991]
KM in Triticum aestivum: 0.27 mM for 3-phosphoglycerate [Joyce 1960]; kinetics and thermodynamics of free and immobilized enzyme, kinetics for different immobilized enzyme associated complexes, overview [Kelleher 2004]; 0.97 mM for 4-nitrophenyl phosphate (pH 5.0, 20°C, free enzyme) [Kelleher 2004]
Specific activity in Triticum aestivum: 605 µmol/min/mg [Waymack 1991]; 0.05 µmol/min/mg (free enzyme) [Kelleher 2004]; 0.5-0.75 µmol/min/mg (immobilized enzyme) [Kelleher 2004]
Source tissue in Triticum aestivum: germ [Joyce 1960, Akiyama 1986, Waymack 1991]; commercial preparation (wheat germ) [Kelleher 2004]; germ (commercial preparation) [Kelleher 2004]
Post-translational modification in Triticum aestivum: no modification (does not contain carbohydrate chains with significant amounts of terminal mannose or galactose residues) [Waymack 1991]
Subunits in Triticum aestivum: x * 55000, SDS-PAGE [Kelleher 2004]
Molecular weight in Triticum aestivum: 58000 Da (and a second isoenzyme with 60000 Da, gel filtration) [Waymack 1991]; 60000 Da (and a second isoenzyme with 58000 Da, gel filtration) [Waymack 1991]; 55000 Da (x * 55000, SDS-PAGE) [Kelleher 2004]
pH optimum in Triticum aestivum: 5.1 (hydrolysis of 3-phosphoglycerate or 2,3-diphosphoglycerate) [Joyce 1960]; 5.7 [Joyce 1960]; 5 [Kelleher 2004]
pH range in Triticum aestivum: 4-7.8 (pH 4.0: about 35% of maximal activity, pH 7.8: about 20% of maximal activity) [Joyce 1960]; 1-13 (pH-profile) [Kelleher 2004]
Temperature optimum in Triticum aestivum: 20-30 °C [Kelleher 2004]
Temperature range in Triticum aestivum: 10-60 °C (temperature profile) [Kelleher 2004]
pH stability in Triticum aestivum: 4 (10 min, 20% loss of activity of partially purified enzyme) [Joyce 1960]; 4.5 (10 min, 5% loss of activity of partially purified enzyme) [Joyce 1960]; 5 (10 min, 4% loss of partially purified enzyme) [Joyce 1960]; 3-7.5 (25°C, dramatic loss of activity above pH 7.5 and below pH 3.0) [Waymack 1991]; 4-7 (maximal stability) [Waymack 1991]; 8 (25°C, half-life: 40 min) [Waymack 1991]
Thermal stability in Triticum aestivum: 50 °C (5 min, 76% loss of activity of partially purified enzyme) [Joyce 1960]; 60 °C (5 min, 96% loss of activity partially purified enzyme) [Joyce 1960]; 22 °C (room temperature, half-life: 3-4 days) [Waymack 1991]
Stability in Triticum aestivum: 50% loss of activity after lyophilization [Waymack 1991]
Storage in Triticum aestivum: 4°C, pH 4-7, protein concentration 1 mg/ml, half-life of partially purified enzyme is 3 months [Waymack 1991]
Application in Triticum aestivum: biotechnology (improvement of enzymic reaction by intercalated clay surfaces with free and immobilized enzyme, overview) [Kelleher 2004]
Names used in Triticum aestivum: AP [Kelleher 2004]

Protein in Salmonella enterica subsp. enterica serovar Typhimurium: LT12 [Uerkvitz 1988]; studied in [Thaller 1994]; G0A85_15760;G0A99_11550;GNB92_002982 (Q71EB8) [Makde 2006]
Substrates and products in Salmonella enterica subsp. enterica serovar Typhimurium: p-nitrophenyl phosphate + 2'-deoxyadenosine -> ? (phosphotransferase activity) [Uerkvitz 1988]; p-nitrophenyl phosphate + 2'-deoxycytidine -> ? (phosphotransferase activity) [Uerkvitz 1988]; p-nitrophenyl phosphate + 2'-deoxyuridine -> ? (phosphotransferase activity) [Uerkvitz 1988]; p-nitrophenyl phosphate + 2-mercaptoethanol -> ? (phosphotransferase activity) [Uerkvitz 1988]; p-nitrophenyl phosphate + adenosine -> ? (phosphotransferase activity) [Uerkvitz 1988]; p-nitrophenyl phosphate + ethanol -> p-nitrophenyl phosphate + ethylphosphate (phosphotransferase activity) [Uerkvitz 1988]; p-nitrophenyl phosphate + ethylene glycol -> ? (phosphotransferase activity) [Uerkvitz 1988]; p-nitrophenyl phosphate + glycerol -> ? (phosphotransferase activity) [Uerkvitz 1988]; p-nitrophenyl phosphate + methanol -> p-nitrophenol + methylphosphate (phosphotransferase activity) [Uerkvitz 1988]; p-nitrophenyl phosphate + uridine -> ? (phosphotransferase activity) [Uerkvitz 1988]; p-nitrophenyl phosphate + H2O -> p-nitrophenol + phosphate [Makde 2006]
Inhibitors (-) in Salmonella enterica subsp. enterica serovar Typhimurium: 2'-deoxyribonucleosides [Uerkvitz 1988]; thymidine [Uerkvitz 1988]
KM in Salmonella enterica subsp. enterica serovar Typhimurium: 0.07 mM for p-nitrophenyl phosphate (mutant enzyme I78H, in 100 mM sodium acetate buffer, at 37°C and pH 5.5) [Makde 2006]; 0.08 mM for p-nitrophenyl phosphate (mutant enzyme I78A, in 100 mM sodium acetate buffer, at 37°C and pH 5.5) [Makde 2006]; 0.08 mM for p-nitrophenyl phosphate (mutant enzyme I78H, in 100 mM sodium acetate buffer, at 37°C and pH 3.5) [Makde 2006]; 0.1 mM for p-nitrophenyl phosphate (mutant enzyme I78A, in 100 mM sodium acetate buffer, at 37°C and pH 3.5) [Makde 2006]; 0.1 mM for p-nitrophenyl phosphate (mutant enzyme I78D, in 100 mM sodium acetate buffer, at 37°C and pH 8.5) [Makde 2006]; 0.1 mM for p-nitrophenyl phosphate (wild type enzyme, in 100 mM sodium acetate buffer, at 37°C and pH 3.5) [Makde 2006]; 0.11 mM for p-nitrophenyl phosphate (wild type enzyme, in 100 mM sodium acetate buffer, at 37°C and pH 5.5) [Makde 2006]; 0.12 mM for p-nitrophenyl phosphate (mutant enzyme I78D, in 100 mM sodium acetate buffer, at 37°C and pH 5.5) [Makde 2006]; 0.14 mM for p-nitrophenyl phosphate (mutant enzyme I78H, in 100 mM sodium acetate buffer, at 37°C and pH 7.0) [Makde 2006]; 0.25 mM for p-nitrophenyl phosphate (mutant enzyme I78H, in 100 mM sodium acetate buffer, at 37°C and pH 8.5) [Makde 2006]; 0.32 mM for p-nitrophenyl phosphate (mutant enzyme I78A, in 100 mM sodium acetate buffer, at 37°C and pH 8.5) [Makde 2006]; 0.47 mM for p-nitrophenyl phosphate (mutant enzyme I78D, in 100 mM sodium acetate buffer, at 37°C and pH 7.0) [Makde 2006]; 0.55 mM for p-nitrophenyl phosphate (wild type enzyme, in 100 mM sodium acetate buffer, at 37°C and pH 8.5) [Makde 2006]; 1.8 mM for p-nitrophenyl phosphate (mutant enzyme I78D, in 100 mM sodium acetate buffer, at 37°C and pH 8.5) [Makde 2006]
kcat in Salmonella enterica subsp. enterica serovar Typhimurium: 0.41 s-1 for p-nitrophenyl phosphate (mutant enzyme I78D, in 100 mM sodium acetate buffer, at 37°C and pH 5.5) [Makde 2006]; 0.99 s-1 for p-nitrophenyl phosphate (mutant enzyme I78H, in 100 mM sodium acetate buffer, at 37°C and pH 8.5) [Makde 2006]; 2-8 s-1 for p-nitrophenyl phosphate (mutant enzyme I78H, in 100 mM sodium acetate buffer, at 37°C and pH 7.0) [Makde 2006]; 3.5 s-1 for p-nitrophenyl phosphate (mutant enzyme I78D, in 100 mM sodium acetate buffer, at 37°C and pH 8.5) [Makde 2006]; 3.8 s-1 for p-nitrophenyl phosphate (wild type enzyme, in 100 mM sodium acetate buffer, at 37°C and pH 8.5) [Makde 2006]; 5.9 s-1 for p-nitrophenyl phosphate (mutant enzyme I78H, in 100 mM sodium acetate buffer, at 37°C and pH 3.5) [Makde 2006]; 8.1 s-1 for p-nitrophenyl phosphate (mutant enzyme I78A, in 100 mM sodium acetate buffer, at 37°C and pH 5.5) [Makde 2006]; 11.83 s-1 for p-nitrophenyl phosphate (mutant enzyme I78D, in 100 mM sodium acetate buffer, at 37°C and pH 5.5) [Makde 2006]; 12.1 s-1 for p-nitrophenyl phosphate (wild type enzyme, in 100 mM sodium acetate buffer, at 37°C and pH 3.5) [Makde 2006]; 16.1 s-1 for p-nitrophenyl phosphate (mutant enzyme I78H, in 100 mM sodium acetate buffer, at 37°C and pH 5.5) [Makde 2006]; 16.9 s-1 for p-nitrophenyl phosphate (mutant enzyme I78A, in 100 mM sodium acetate buffer, at 37°C and pH 8.5) [Makde 2006]; 18.24 s-1 for p-nitrophenyl phosphate (mutant enzyme I78H, in 100 mM sodium acetate buffer, at 37°C and pH 8.5) [Makde 2006]; 19.7 s-1 for p-nitrophenyl phosphate (mutant enzyme I78A, in 100 mM sodium acetate buffer, at 37°C and pH 3.5) [Makde 2006]; 19.95 s-1 for p-nitrophenyl phosphate (mutant enzyme I78D, in 100 mM sodium acetate buffer, at 37°C and pH 8.5) [Makde 2006]; 20.84 s-1 for p-nitrophenyl phosphate (wild type enzyme, in 100 mM sodium acetate buffer, at 37°C and pH 8.5) [Makde 2006]; 21.53 s-1 for p-nitrophenyl phosphate (mutant enzyme I78H, in 100 mM sodium acetate buffer, at 37°C and pH 7.0) [Makde 2006]; 22.25 s-1 for p-nitrophenyl phosphate (wild type enzyme, in 100 mM sodium acetate buffer, at 37°C and pH 5.5) [Makde 2006]; 23.32 s-1 for p-nitrophenyl phosphate (mutant enzyme I78A, in 100 mM sodium acetate buffer, at 37°C and pH 8.5) [Makde 2006]; 26.42 s-1 for p-nitrophenyl phosphate (mutant enzyme I78A, in 100 mM sodium acetate buffer, at 37°C and pH 5.5) [Makde 2006]; 32.2 s-1 for p-nitrophenyl phosphate (mutant enzyme I78D, in 100 mM sodium acetate buffer, at 37°C and pH 8.5) [Makde 2006]
kcat in Salmonella enterica subsp. enterica serovar Typhimurium: 41.6 s-1 for p-nitrophenyl phosphate (mutant enzyme I78D, in 100 mM sodium acetate buffer, at 37°C and pH 7.0) [Makde 2006]
Variants in Salmonella enterica subsp. enterica serovar Typhimurium: I78A (mutant displays significantly higher (as high as 160%) enzymatic efficiency over a broad pH range of 3.0-9.0) [Makde 2006]; I78D (mutant possesses nearly twice the specific activity at its optimum pH of 7.0) [Makde 2006]; I78H (mutant exhibits an alkaline shift in the pH-optimum by 1.5 pH points relative to the wild type enzyme) [Makde 2006]
Subunits in Salmonella enterica subsp. enterica serovar Typhimurium: tetramer (4 * 24000, SDS-PAGE) [Uerkvitz 1988]
Molecular weight in Salmonella enterica subsp. enterica serovar Typhimurium: 24000 Da (4 * 24000, SDS-PAGE) [Uerkvitz 1988]
pH optimum in Salmonella enterica subsp. enterica serovar Typhimurium: 5.5 (wild type enzyme and mutant enzyme I78A) [Makde 2006]; 7 (mutant enzymes I78D and I78H) [Makde 2006]
pH range in Salmonella enterica subsp. enterica serovar Typhimurium: 3-9 [Makde 2006]
Stability in Salmonella enterica subsp. enterica serovar Typhimurium: polyethylene glycol, non-ionic, or Zwitterionic detergents are indispensable for enzyme stability [Uerkvitz 1988]
Cloning in Salmonella enterica subsp. enterica serovar Typhimurium: expressed in Escherichia coli BL21(DE3) cells [Makde 2006]
Purification in Salmonella enterica subsp. enterica serovar Typhimurium: Q-Sepharose column chromatography, SP-Sepharose column chromatography, and phenyl-Sepharose column chromatography [Makde 2006]
Names used in Salmonella enterica subsp. enterica serovar Typhimurium: bNSAP [Makde 2006]; class-A bacterial non-specific acid phosphatases [Makde 2006]; PhoN [Makde 2006]

References:
[Touati 1987] Touati, E.; Danchin, A. Cloning and characterization of the pH 2.5 acid phosphatase gene, appA: cyclic AMP mediated negative regulation (1987), Mol. Gen. Genet., 208, 499-505.
[Uerkvitz 1988] Uerkvitz, W. Periplasmic nonspecific acid phosphatase II from Salmonella typhimurium LT2. Crystallization, detergent reactivation, and phosphotransferase activity (1988), J. Biol. Chem., 263, 15823-15830.
[Dassa 1982] Dassa, E.; Cahu, M.; Desjoyaux-Cherel, B.; Boquet, P.L. The acid phosphatase with optimum pH of 2.5 of Escherichia coli. Physiological and biochemical study (1982), J. Biol. Chem., 257, 6669-6676.
[Hollander 1971] Hollander, V.P. Acid phosphatases (1971), The Enzymes, 3rd Ed. (Boyer, P. D. , ed. ), 4, 449-498.
[Hafkenscheid 1968] Hafkenscheid, J.C.M. Properties of an acid phosphatase in Escherichia coli (1968), Biochim. Biophys. Acta, 167, 582-589.
[Joyce 1960] Joyce, B.K.; Grisolia, S. Purification and properties of a nonspecific acid phosphatase from wheat germ (1960), J. Biol. Chem., 235, 2278-2280.
[Akiyama 1986] Akiyama, T.; Yamamoto, S. Immunochemical differences in acid phosphatase isoenzymes from wheat germ (1986), Agric. Biol. Chem., 50, 437-440.
[Olczak 1997] Olczak, M.; Watorek, W.; Morawiecka, B. Purification and characterization of acid phosphatase from yellow lupin (Lupinus luteus) seeds (1997), Biochim. Biophys. Acta, 1341, 14-25.
[Thaller 1994] Thaller, M.C.; Berlutti, F.; Schippa, S.; Lombardi, G.; Rossolini, G.M. Characterization and sequence of PhoC, the principal phosphate-irrepressible acid phosphatase of Morganella morganii (1994), Microbiology, 140, 1341-1350.
[Waymack 1991] Waymack, P.P.; van Etten, R.L. Isolation and characterization of a homogeneous isoenzyme of wheat germ acid phosphatase (1991), Arch. Biochem. Biophys., 288, 621-633.
[Olczak 2003] Olczak, M.; Watorek, W. Two subfamilies of plant purple acid phosphatases (2003), Physiol. Plant., 118, 491-498.
[Passariello 2006] Passariello, C.; Forleo, C.; Micheli, V.; Schippa, S.; Leone, R.; Mangani, S.; Thaller, M.C.; Rossolini, G.M. Biochemical characterization of the class B acid phosphatase (AphA) of Escherichia coli MG1655 (2006), Biochim. Biophys. Acta, 1764, 13-19.
[Kelleher 2004] Kelleher, B.P.; Willeford, K.O.; Simpson, A.J.; Simpson, M.J.; Stout, R.; Rafferty, A.; Kingery, W.L. Acid phosphatase interactions with organo-mineral complexes: influence on catalytic activity (2004), Biogeochemistry, 71, 285-297.
[Calderone 2006] Calderone, V.; Forleo, C.; Benvenuti, M.; Thaller, M.C.; Rossolini, G.M.; Mangani, S. A structure-based proposal for the catalytic mechanism of the bacterial acid phosphatase AphA belonging to the DDDD superfamily of phosphohydrolases (2006), J. Mol. Biol., 355, 708-721.
[Olczak 2007] Olczak, M.; Olczak, T. N-glycosylation sites of plant purple acid phosphatases important for protein expression and secretion in insect cells (2007), Arch. Biochem. Biophys., 461, 247-254.
[Makde 2006] Makde, R.D.; Dikshit, K.; Kumar, V. Protein engineering of class-A non-specific acid phosphatase (PhoN) of Salmonella typhimurium: modulation of the pH-activity profile (2006), Biomol. Eng., 23, 247-251.
[Siddiqua 2008] Siddiqua, A.; Rehmat, M.; Saeed, A.; Amin, S.; Naz, R.; Sherazi, M.; Khan, G.M.; Saeed, A. Acid phosphatases from the liver of Labeo rohita: purification and characterization (2008), Biol. Pharm. Bull., 31, 802-808.
[Hong 2008] Hong, Y.F.; Liu, C.Y.; Cheng, K.J.; Hour, A.L.; Chan, M.T.; Tseng, T.H.; Chen, K.Y.; Shaw, J.F.; Yu, S.M. The sweet potato sporamin promoter confers high-level phytase expression and improves organic phosphorus acquisition and tuber yield of transgenic potato (2008), Plant Mol. Biol., 67, 347-361.